Reaction: H2O + Valganciclovir <-> L-Valine + Ganciclovir (SABIO-RK)

Homo sapiens: Carboxylic ester hydrolases (EC 3.1.1).
  H2O + Valganciclovir => L-Valine + Ganciclovir; rate law Michaelis-Menten; recombinant; pH 7.4, 37 °C; Km(Valganciclovir) 0.0019 ± 0.00024 M, kcat 101 ± 5.72 s^-1, Vmax 0.003283 ± 0.000185 mol s^-1 g^-1, kcat/Km(Valganciclovir) 5.32e+04 M^-1 s^-1, concentration(unknown compound) 0.0001 mg/ml, concentration(Valganciclovir) 4e-05 to 0.006 M